Pathway: L-methionine biosynthesis via salvage pathway
Organism: Escherichia coli O6:K15:H31 (strain 536 / UPEC)

Class: Amino-acid biosynthesis

Sub-pathway: S-methyl-5-thio-alpha-D-ribose 1-phosphate from S-methyl-5'-thioadenosine (hydrolase route)
Step 1 of 2: 5'-methylthioadenosine/S-adenosylhomocysteine nucleosidase, gene mtnN (ECP_0169), UniProt Q0TLH2, EC 3.2.2.9
  S-adenosyl-L-homocysteine + H2O = S-(5-deoxy-D-ribos-5-yl)-L-homocysteine + adenine [RHEA:17805]
  S-methyl-5'-thioadenosine + H2O = 5-(methylsulfanyl)-D-ribose + adenine [RHEA:13617]
  5'-deoxyadenosine + H2O => 5-deoxy-D-ribose + adenine [RHEA:29859]
  Evidence for the pathway: by sequence model
